Thiamine Metabolism in Staphylococcus aureus subsp. aureus N315
Subsystem of iSB619, a genome-scale metabolic model of Staphylococcus aureus subsp. aureus N315. It holds 3 reactions and 4 genes.

1. Hydroxyethylthiazole kinase, EC 2.7.1.50
   4-Methyl-5-(2-hydroxyethyl)-thiazole + ATP => 4-Methyl-5-(2-phosphoethyl)-thiazole + ADP + H+  (cytosol)
   Genes: SA_RS10905

2. Thiamine-phosphate diphosphorylase, EC 2.5.1.3
   2-Methyl-4-amino-5-hydroxymethylpyrimidine diphosphate + 4-Methyl-5-(2-phosphoethyl)-thiazole + H+ => Diphosphate + Thiamin monophosphate  (cytosol)
   Genes: thiE

3. Phosphomethylpyrimidine kinase, EC 2.7.4.7
   4-Amino-2-methyl-5-phosphomethylpyrimidine + ATP => 2-Methyl-4-amino-5-hydroxymethylpyrimidine diphosphate + ADP  (cytosol)
   Genes: SA_RS03115 or SA_RS10910